Data on one enzyme class from the literature (BRENDA)
Reaction: 3-Hydroxy-3-(4-methylpent-3-en-1-yl)glutaryl-CoA = 3-(4-methylpent-3-en-1-yl)pent-2-enedioyl-CoA + H2O

Reaction and mechanism:
- 3-Hydroxy-3-(4-methylpent-3-en-1-yl)glutaryl-CoA = 3-(4-methylpent-3-en-1-yl)pent-2-enedioyl-CoA + H2O (mechanism); Pseudomonas citronellolis [Seubert 1964]

Natural substrates and products:
- dicarbonic-acid-CoA-derivatives (alpha,beta-unsaturated, beta-substituted, formed by carboxylation of dimethylacryl-, geranyl- and farnesyl-CoA); Pseudomonas citronellolis [Seubert 1964]
- involved in the isoprenoid degradation pathway; Pseudomonas citronellolis [Seubert 1964]

Substrates and products:
- specificity for CoA-derivatives of beta-substituted, alpha, beta-unsaturated dicarbonic acids formed by carboxylation of dimetylacryl-, geranyl- and farnesyl-CoA; Pseudomonas citronellolis [Seubert 1964]
- 3-(4-methylpent-3-en-1-yl)pent-2-enedioyl-CoA -> 3-hydroxy-3-(4-methylpent-3-en-1-yl)glutaryl-CoA (isohexenylglutaconyl-CoA; product: hydroxyisohexenylglutaryl-CoA + H2O); Pseudomonas citronellolis [Seubert 1964]
- 3-(4-methylpent-3-en-1-yl)pent-2-enedioyl-CoA -> 3-hydroxy-3-(4-methylpent-3-en-1-yl)glutaryl-CoA (no literature for reverse raction i.e elimination; product: hydroxyisohexenylglutaryl-CoA + H2O); Pseudomonas citronellolis [Seubert 1964]

Metals and ions:
- Mg2+ (added in enzyme assay); Pseudomonas citronellolis [Seubert 1964]

Specific activity:
- 25.8 µmol/min/mg; Pseudomonas citronellolis [Seubert 1964]

Function:
- metabolism (the enzyme is involved in the acyclic terpene utilization pathway); Pseudomonas aeruginosa [Poudel 2015]

Expression:
- up-regulated (upregulated in citronellate-grown cells); Pseudomonas aeruginosa [Poudel 2015]

pH optimum:
- 7.7 (,enzyme assay at); Pseudomonas citronellolis [Seubert 1964]

Temperature optimum:
- 22 °C (enzyme assay at); Pseudomonas citronellolis [Seubert 1964]

Crystal structure:
- hanging-drop vapor diffusion method at 16°C. The structure of AtuE is determined at a 2.13 A resolution; Pseudomonas aeruginosa [Poudel 2015]

Cloning:
- expression in Escherichia coli JM109; Pseudomonas aeruginosa [Poudel 2015]

Enzyme: EC 4.2.1.57: Isohexenylglutaconyl-CoA hydratase.
Class: Lyases > Carbon-oxygen lyases > Hydro-lyases
Synonyms: 3-Hydroxy-3-isohexenylglutaryl-CoA-hydrolase, Isohexenyl-glutaconyl-CoA-hydratase, Hydratase, isohexenylglutaconyl coenzyme A, Isohexenylglutaconyl coenzyme A hydratase, Beta-isohexenylglutaconyl-CoA-hydratase, Isohexenylglutaconyl CoA hydratase, isohexenyl glutaconyl coenzyme A hydratase, AtuE
KEGG pathways: Biosynthesis of secondary metabolites; Geraniol degradation
MetaCyc pathways: cis-geranyl-CoA degradation
Protein:
- Pseudomonas citronellolis [Seubert 1964]
- atuE (Q9HZV7); Pseudomonas aeruginosa [Poudel 2015]
Names used:
- AtuE; Pseudomonas aeruginosa [Poudel 2015]
- isohexenyl glutaconyl coenzyme A hydratase; Pseudomonas aeruginosa [Poudel 2015]

References:
[Seubert 1964] Seubert, W.; Fass, E. Untersuchungen über den bakteriellen Abbau von Isoprenoiden. IV. Reinigung und Eigenschaften der beta-Isohexenylglutaconyl-CoA-hydratase und beta-Hydroxy-beta-isohexenylglutaryl-CoA-lyase (1964), Biochem. Z., 341, 23-34.
[Poudel 2015] Poudel, N.; Pfannstiel, J.; Simon, O.; Walter, N.; Papageorgiou, A.C.; Jendrossek, D. The Pseudomonas aeruginosa isohexenyl glutaconyl coenzyme A hydratase (AtuE) is upregulated in citronellate-grown cells and belongs to the crotonase family (2015), Appl. Environ. Microbiol., 81, 6558-6566 .